SLCO4A1 (Homo sapiens): relations recorded in Recon X
Pathway Commons derived these pairs by rule from the database's reactions. Any PMIDs belong to those reactions, and may not test the pair.

SLCO4A1 catalyses a step that follows the step catalysed by ABCB11 [PMID 9007731, 9334206, 9738950, 9806540, 9813153, 12507753]; ABCC4 [PMID 8787677, 9007731, 9334206, 11447229, 12507753, 12637526 and 1 more]; ACP2 [PMID 3741411, 6884990, 9007731, 9334206, 10884298, 12239217 and 3 more]; ACP3 [PMID 3741411, 6884990, 9007731, 9334206, 10884298, 12239217 and 3 more]; ACP5 [PMID 3741411, 6884990, 9007731, 9334206, 10884298, 12239217 and 3 more]; ACP6 [PMID 3741411, 6884990, 9007731, 9334206, 10884298, 12239217 and 3 more]; ALPG [PMID 3741411, 6884990, 9007731, 9334206, 10884298, 12239217 and 3 more]; ALPI [PMID 3741411, 6884990, 9007731, 9334206, 10884298, 12239217 and 3 more]; ALPL [PMID 3741411, 6884990, 9007731, 9334206, 10884298, 12239217 and 3 more]; ALPP [PMID 3741411, 6884990, 9007731, 9334206, 10884298, 12239217 and 3 more]; CA1 [PMID 7574487, 8787677, 9007731, 9334206, 11101628, 11172051 and 3 more]; CA12 [PMID 7574487, 8787677, 9007731, 9334206, 11101628, 11172051 and 3 more]; CA13 [PMID 7574487, 8787677, 9007731, 9334206, 11101628, 11172051 and 3 more]; CA2 [PMID 7574487, 8787677, 9007731, 9334206, 11101628, 11172051 and 3 more]; CA3 [PMID 7574487, 8787677, 9007731, 9334206, 11101628, 11172051 and 3 more]; CA4 [PMID 7574487, 8787677, 9007731, 9334206, 11101628, 11172051 and 3 more]; CA7 [PMID 7574487, 8787677, 9007731, 9334206, 11101628, 11172051 and 3 more]; CA9 [PMID 7574487, 8787677, 9007731, 9334206, 11101628, 11172051 and 3 more]; RRM1 [PMID 8787677, 9007731, 9334206, 12507753, 14722772]; RRM2 [PMID 8787677, 9007731, 9334206, 12507753, 14722772]; RRM2B [PMID 8787677, 9007731, 9334206, 12507753, 14722772]; SLC10A2 [PMID 6469982, 7592981, 8132774, 9007731, 9109432, 9334206 and 2 more]; SLC11A2 [PMID 8787677, 9007731, 9334206, 11076394, 11076396, 12507753 and 1 more]; SLC13A3 [PMID 8787677, 9007731, 9334206, 11076394, 11076396, 12507753 and 1 more]; SLC16A2 [PMID 7981683, 9007731, 9334206, 12507753, 12871948].
SLCO4A1 catalyses a step that follows the step catalysed by SLC22A1 [PMID 8787677, 9187257, 9334206, 12507753, 12827517, 12883891]; SLC22A2 [PMID 8787677, 9187257, 9334206, 12507753, 12827517, 12883891]; SLC26A1 [PMID 8787677, 9007731, 9334206, 12507753, 12759755]; SLC26A11 [PMID 8787677, 9007731, 9334206, 12507753, 12759755]; SLC26A2 [PMID 8787677, 9007731, 9334206, 12507753, 12759755]; SLC26A3 [PMID 8787677, 9007731, 9334206, 12507753, 12759755]; SLC26A7 [PMID 8787677, 9007731, 9334206, 12507753, 12759755]; SLC26A9 [PMID 8787677, 9007731, 9334206, 12507753, 12759755]; SLC4A1 [PMID 8787677, 9007731, 9334206, 11302728, 12027221, 12507753 and 1 more]; SLC4A10 [PMID 8787677, 9007731, 9334206, 12507753, 14722772]; SLC4A2 [PMID 8787677, 9007731, 9334206, 11302728, 12027221, 12507753 and 1 more]; SLC4A7 [PMID 8787677, 9007731, 9334206, 10993873, 11875267, 12507753 and 1 more]; SLC4A8 [PMID 8787677, 9007731, 9334206, 12507753, 14722772]; SLC4A9 [PMID 8787677, 9007731, 9334206, 11302728, 12027221, 12507753 and 1 more]; SLC7A9 [PMID 8787677, 9007731, 9334206, 11076394, 11076396, 12507753 and 1 more]; SLCO1A2 [PMID 8787677, 9007731, 9334206, 12507753]; SLCO1B1 [PMID 8787677, 9007731, 9334206, 10358072, 12507753]; SLCO1C1 [PMID 8787677, 9007731, 9334206, 12507753]; SLCO2A1 [PMID 8787677, 9007731, 9334206, 12507753]; SLCO2B1 [PMID 8787677, 9007731, 9334206, 12507753]; SLCO3A1 [PMID 8787677, 9007731, 9334206, 12507753]; SULT1E1 [PMID 8185618, 9007731, 9334206, 11535246, 12507753].
SLCO4A1 catalyses a step that precedes the step catalysed by ABCB11 [PMID 9007731, 9334206, 9738950, 9806540, 9813153, 12507753]; ABCC4 [PMID 8787677, 9007731, 9334206, 11447229, 12507753, 12637526 and 1 more]; ACACA [PMID 8787677, 9007731, 9334206, 12507753]; ACACB [PMID 8787677, 9007731, 9334206, 12507753]; ACP2 [PMID 3741411, 6884990, 9007731, 9334206, 10884298, 12239217 and 3 more]; ACP3 [PMID 3741411, 6884990, 9007731, 9334206, 10884298, 12239217 and 3 more]; ACP5 [PMID 3741411, 6884990, 9007731, 9334206, 10884298, 12239217 and 3 more]; ACP6 [PMID 3741411, 6884990, 9007731, 9334206, 10884298, 12239217 and 3 more]; ALPG [PMID 3741411, 6884990, 9007731, 9334206, 10884298, 12239217 and 3 more]; ALPI [PMID 3741411, 6884990, 9007731, 9334206, 10884298, 12239217 and 3 more]; ALPL [PMID 3741411, 6884990, 9007731, 9334206, 10884298, 12239217 and 3 more]; ALPP [PMID 3741411, 6884990, 9007731, 9334206, 10884298, 12239217 and 3 more]; CA1 [PMID 7574487, 8787677, 9007731, 9334206, 11101628, 11172051 and 3 more]; CA12 [PMID 7574487, 8787677, 9007731, 9334206, 11101628, 11172051 and 3 more]; CA13 [PMID 7574487, 8787677, 9007731, 9334206, 11101628, 11172051 and 3 more]; CA2 [PMID 7574487, 8787677, 9007731, 9334206, 11101628, 11172051 and 3 more]; CA3 [PMID 7574487, 8787677, 9007731, 9334206, 11101628, 11172051 and 3 more]; CA4 [PMID 7574487, 8787677, 9007731, 9334206, 11101628, 11172051 and 3 more]; CA7 [PMID 7574487, 8787677, 9007731, 9334206, 11101628, 11172051 and 3 more]; CA9 [PMID 7574487, 8787677, 9007731, 9334206, 11101628, 11172051 and 3 more]; CAD [PMID 8787677, 9007731, 9334206, 12507753]; CBR1 [PMID 8740524, 8787677, 9334206, 9740676, 12507753]; RRM1 [PMID 8787677, 9007731, 9334206, 12507753, 14722772]; RRM2 [PMID 8787677, 9007731, 9334206, 12507753, 14722772]; RRM2B [PMID 8787677, 9007731, 9334206, 12507753, 14722772].
SLCO4A1 catalyses a step that precedes the step catalysed by SLC10A2 [PMID 6469982, 7592981, 8132774, 9007731, 9109432, 9334206 and 2 more]; SLC11A2 [PMID 8787677, 9007731, 9334206, 11076394, 11076396, 12507753 and 1 more]; SLC13A3 [PMID 8787677, 9007731, 9334206, 11076394, 11076396, 12507753 and 1 more]; SLC16A2 [PMID 7981683, 9007731, 9334206, 12507753, 12871948]; SLC22A1 [PMID 8787677, 9187257, 9334206, 12507753, 12827517, 12883891]; SLC22A2 [PMID 8787677, 9187257, 9334206, 12507753, 12827517, 12883891]; SLC26A1 [PMID 8787677, 9007731, 9334206, 12507753, 12759755]; SLC26A11 [PMID 8787677, 9007731, 9334206, 12507753, 12759755]; SLC26A2 [PMID 8787677, 9007731, 9334206, 12507753, 12759755]; SLC26A3 [PMID 8787677, 9007731, 9334206, 12507753, 12759755]; SLC26A7 [PMID 8787677, 9007731, 9334206, 12507753, 12759755]; SLC26A9 [PMID 8787677, 9007731, 9334206, 12507753, 12759755]; SLC4A1 [PMID 8787677, 9007731, 9334206, 11302728, 12027221, 12507753 and 1 more]; SLC4A10 [PMID 8787677, 9007731, 9334206, 12507753, 14722772]; SLC4A2 [PMID 8787677, 9007731, 9334206, 11302728, 12027221, 12507753 and 1 more]; SLC4A7 [PMID 8787677, 9007731, 9334206, 10993873, 11875267, 12507753 and 1 more]; SLC4A8 [PMID 8787677, 9007731, 9334206, 12507753, 14722772]; SLC4A9 [PMID 8787677, 9007731, 9334206, 11302728, 12027221, 12507753 and 1 more]; SLC7A9 [PMID 8787677, 9007731, 9334206, 11076394, 11076396, 12507753 and 1 more]; SLCO1A2 [PMID 8787677, 9007731, 9334206, 12507753]; SLCO1B1 [PMID 8787677, 9007731, 9334206, 10358072, 12507753]; SLCO1C1 [PMID 8787677, 9007731, 9334206, 12507753]; SLCO2A1 [PMID 8787677, 9007731, 9334206, 12507753]; SLCO2B1 [PMID 8787677, 9007731, 9334206, 12507753]; SLCO3A1 [PMID 8787677, 9007731, 9334206, 12507753].
SLCO4A1 catalyses a step that precedes the step catalysed by STS [PMID 2668275, 6957717, 9007731, 9334206, 12507753]; UGT1A1 [PMID 7263841, 8405382, 9007731, 9334206, 12507753].
SLCO4A1 controls transport of the chemical 17beta-estradiol 3-glucosiduronic acid [PMID 9007731, 9334206, 12507753]; 3,3',5-triiodo-L-thyronine [PMID 9007731, 9334206, 12507753]; L-thyroxine [PMID 9007731, 9334206, 10358072, 10601278, 10873595, 11316767 and 4 more]; estrone 3-sulfate(1-) [PMID 9007731, 9334206, 12507753]; hydrogencarbonate [PMID 8787677, 9007731, 9334206, 12507753]; prostaglandin E2(1-) [PMID 8787677, 9334206, 12507753]; taurocholate [PMID 9007731, 9334206, 12507753].